Thiamine diphosphate biosynthesis in Photobacterium profundum (strain SS9)

Class: Cofactor biosynthesis

Member: Phosphomethylpyrimidine synthase, gene thiC (PBPRA0106), UniProt Q6LVY0, EC 4.1.99.17
  5-amino-1-(5-phospho-beta-D-ribosyl)imidazole + S-adenosyl-L-methionine = 4-amino-2-methyl-5-(phosphooxymethyl)pyrimidine + CO + 5'-deoxyadenosine + formate + L-methionine + 3 H(+) [RHEA:24840]
  Cofactors: [4Fe-4S] cluster
  Evidence for the pathway: by sequence model
Member: Thiazole synthase, gene thiG (PBPRA0109), UniProt Q6LVX7, EC 2.8.1.10
  [ThiS sulfur-carrier protein]-C-terminal-Gly-aminoethanethioate + 2-iminoacetate + 1-deoxy-D-xylulose 5-phosphate = [ThiS sulfur-carrier protein]-C-terminal Gly-Gly + 2-[(2R,5Z)-2-carboxy-4-methylthiazol-5(2H)-ylidene]ethyl phosphate + 2 H2O + H(+) [RHEA:26297]
  Location: Cytoplasm
  Function: Catalyzes the rearrangement of 1-deoxy-D-xylulose 5-phosphate (DXP) to produce the thiazole phosphate moiety of thiamine. Sulfur is provided by the thiocarboxylate moiety of the carrier protein ThiS. In vitro, sulfur can be provided by H(2)S.
  Evidence for the pathway: by sequence model
Member: tRNA sulfurtransferase, gene thiI (PBPRA0810), UniProt Q6LU02, EC 2.8.1.4
  [ThiI sulfur-carrier protein]-S-sulfanyl-L-cysteine + a uridine in tRNA + 2 reduced [2Fe-2S]-[ferredoxin] + ATP + H(+) = [ThiI sulfur-carrier protein]-L-cysteine + a 4-thiouridine in tRNA + 2 oxidized [2Fe-2S]-[ferredoxin] + AMP + diphosphate [RHEA:24176]
  [ThiS sulfur-carrier protein]-C-terminal Gly-Gly-AMP + S-sulfanyl-L-cysteinyl-[cysteine desulfurase] + AH2 = [ThiS sulfur-carrier protein]-C-terminal-Gly-aminoethanethioate + L-cysteinyl-[cysteine desulfurase] + A + AMP + 2 H(+) [RHEA:43340]
  Location: Cytoplasm
  Evidence for the pathway: by sequence model

Sub-pathway: 4-methyl-5-(2-phosphoethyl)-thiazole from 5-(2-hydroxyethyl)-4-methylthiazole
Step 1 of 1: Hydroxyethylthiazole kinase, gene thiM (PBPRA2337), UniProt Q6LPQ4, EC 2.7.1.50
  5-(2-hydroxyethyl)-4-methylthiazole + ATP = 4-methyl-5-(2-phosphooxyethyl)-thiazole + ADP + H(+) [RHEA:24212]
  Cofactors: Mg(2+)
  Evidence for the pathway: by sequence model
